Candidate Homo sapiens genes, from OCR of the figure and alias matching: GRIN1, GRIN2A, GRIN2D, GRIN2B, GRIN2C, GRIN3A, GRIN3B, SLC2A1, IL4, PPP3R2, PPP3CA, PPP3CB, PPP3CC, PPP3R1, NFATC1, NFATC2, NFATC3, NFATC4, NFAT5

Caption: An illustration of proposed mechanisms of neuronal IL-4 production. The IL-4 produced by neurons under sublethal ischemia is mediated by NMDA receptor signaling and regulated through the CN/NFAT pathway.
Paper: Excitatory pathway engaging glutamate, calcineurin, and NFAT upregulates IL-4 in ischemic neurons to polarize microglia. Shun-Ming Ting, et al. J Cereb Blood Flow Metab. 2020 Mar;40(3):513-527. PMC7026849, F6
Pathway figure: An illustration of proposed mechanisms of neuronal IL-4 production
